Reaction: 11-cis-retinol--[retinol-binding protein] + NAD(+) = 11-cis-retinal--[retinol-binding protein] + NADH
Not balanced or not checked.
Compounds:
- 11-cis-retinol--[retinol-binding protein] (MNXM1090893; rheaG:14431)
- NAD(+) (MNXM8; chebi:57540), C21H26N7O14P2, charge -1, SMILES NC(=O)C1=CC=C[N+]([C@@H]2O[C@H](COP(=O)([O-])OP(=O)([O-])OC[C@H]3O[C@@H](N4C=NC5=C4N=CN=C5N)[C@H](O)[C@@H]3O)[C@@H](O)[C@H]2O)=C1
- 11-cis-retinal--[retinol-binding protein] (MNXM1090894; rheaG:14432)
- NADH (MNXM10; chebi:57945), C21H27N7O14P2, charge -2, SMILES NC(=O)C1=CN([C@@H]2O[C@H](COP(=O)([O-])OP(=O)([O-])OC[C@H]3O[C@@H](N4C=NC5=C4N=CN=C5N)[C@H](O)[C@@H]3O)[C@@H](O)[C@H]2O)C=CC1

The same reaction in each source database:
- Rhea: 11-cis-retinol--[retinol-binding protein] + NAD(+) = 11-cis-retinal--[retinol-binding protein] + NADH + H(+)

Names: 11-cis-retinol dehydrogenase
EC numbers: 1.1.1.315 (11-cis-retinol dehydrogenase)
Source identifiers: Rhea 55668
MetaNetX MNXR170554
